Organism: Plasmodium falciparum 3D7
Source: Malaria Parasite Metabolic Pathways (MPMP)

Proteins in the map:
- PF3D7_0206900: merozoite surface protein 5
- PF3D7_0502400: ring-stage membrane protein 1 merozoite surface protein 8
- PF3D7_0602300
- PF3D7_0930300: merozoite surface protein 1
- PF3D7_1028700: merozoite TRAP-like protein
- PF3D7_1035400: merozoite surface protein 3
- PF3D7_1035500: merozoite surface protein 6
- PF3D7_1035600: merozoite surface protein
- PF3D7_1035700: duffy binding-like merozoite surface protein
- PF3D7_1134300: erythrocyte membrane and merozoite antigen emma1
- PF3D7_1228600: merozoite surface protein 9
- PF3D7_1335100: merozoite surface protein 7

The pathway described above is: Merozoite

Category: Morphology and Pathology > Morphological development of blood forms
